Target: MPC1
Organism: Homo sapiens
Identifier: Q9Y5U8
Protein name: Mitochondrial pyruvate carrier 1

Regulation collected from pathway and interaction resources:
- AR (Androgen receptor) regulates transcription of MPC1 [HTRIdb; PMID 20610535]
- Binding partners, no direction known: ACTC1 [HPRD, SPIKE; PMID 16169070]; GABARAP [HPRD, SPIKE; PMID 16169070]; MAGED1 [HPRD, SPIKE; PMID 16169070, 16713569]; MPC2 [HINT, HuRI, IntAct; PMID 31145700, 33961781, 35278701, 32296183]

Intercellular roles and location: intracellular, receptor, transmembrane